LINC00680 (Homo sapiens): relations recorded in Comparative Toxicogenomics Database

LINC00680 is affected by BKM120 [PMID 36139627]; CH-223191 [PMID 28655636]; aristolochic acid A [PMID 33212167]; leflunomide [PMID 28988120]; sotorasib [PMID 36139627]; trametinib [PMID 36139627].